MNXR99971: (Gal)6 (Glc)1 (GlcNAc)3 (LFuc)2 (Cer)1 exchange

Reaction: (Gal)6 (Glc)1 (GlcNAc)3 (LFuc)2 (Cer)1 [side 1] = (Gal)6 (Glc)1 (GlcNAc)3 (LFuc)2 (Cer)1 [side 2]
Mass and charge balanced. Transport between compartments.
Compounds:
- (Gal)6 (Glc)1 (GlcNAc)3 (LFuc)2 (Cer)1 (MNXM163063; biggM:galgalfucfucgalacglcgalacglcgal14acglcgalgluside_cho)

The same reaction in each source database:
- BiGG EX_galgalfucfucgalacglcgalacglcgal14acglcgalgluside_cho_e ((Gal)6 (Glc)1 (GlcNAc)3 (LFuc)2 (Cer)1 exchange): (Gal)6 (Glc)1 (GlcNAc)3 (LFuc)2 (Cer)1 [model boundary] = (Gal)6 (Glc)1 (GlcNAc)3 (LFuc)2 (Cer)1 [extracellular]
- BiGG GALGALFUCFUCGALACGLCGALACGLCGAL14ACGLCGALGLUSIDEte_cho (Blood group intracellular transport): (Gal)6 (Glc)1 (GlcNAc)3 (LFuc)2 (Cer)1 [cytosol] = (Gal)6 (Glc)1 (GlcNAc)3 (LFuc)2 (Cer)1 [extracellular]
- BiGG GALGALFUCFUCGALACGLCGALACGLCGAL14ACGLCGALGLUSIDEtg_cho (Blood group intracellular transport): (Gal)6 (Glc)1 (GlcNAc)3 (LFuc)2 (Cer)1 [cytosol] = (Gal)6 (Glc)1 (GlcNAc)3 (LFuc)2 (Cer)1 [Golgi]
